MNXR118582: L-threonine 3-dehydrogenase

Reaction: NADH (MNXM10) + aminoacetone (MNXM1106) + CO2 (MNXM13) = L-threonine (MNXM142) + NAD(+) (MNXM8)
Mass and charge balanced.
EC numbers: 1.1.1.103 (L-threonine 3-dehydrogenase)

The same reaction in each source database:
- MetaCyc RXN-14249: L-threonine + NAD+ => aminoacetone + CO2 + NADH
- Rhea 33239: L-threonine + NAD(+) = aminoacetone + CO2 + NADH
- ModelSEED rxn45276: NAD + L-Threonine = NADH + CO2 + Aminoacetone
